Ortholog: peptidyl-prolyl cis-trans isomerase D
KEGG ortholog K03770
Symbol: ppiD
EC: 5.2.1.8

Functional classification:
* KEGG Orthology (KO) > Brite Hierarchies > Protein families: genetic information processing > Chaperones and folding catalysts
* Enzymes > 5. Isomerases > 5.2  cis-trans-Isomerases > 5.2.1  cis-trans Isomerases (only sub-subclass identified to date) > 5.2.1.8  peptidylprolyl isomerase
* Chaperones and folding catalysts > Protein folding catalysts > Peptidyl prolyl isomerase > Cyclophilin

Genes in model organisms:
* Escherichia coli K-12 MG1655: ppiD
* Pseudomonas aeruginosa PAO1: ppiD

Cross-references:
* COG: COG0760
* GO: 0003755

References:
* Dartigalongue C and Raina S. A new heat-shock gene, ppiD, encodes a peptidyl-prolyl isomerase required for folding of outer membrane proteins in Escherichia coli. EMBO J 17:3968-80 (1998) PMID:9670013
* Bourke CH et al. Glucocorticoid sensitizers Bag1 and Ppid are regulated by adolescent stress in a sex-dependent manner. Psychoneuroendocrinology 38:84-93 (2013) PMID:22647578
